# Testis specific kinase (TSSK) family
Organism: Homo sapiens
Source: scConnect, family

Members (5):
1. TSSK1B, TSSK2, TSSK3, TSSK4, TSSK6